Pathway: alpha-ribazole biosynthesis
Organism: Desulfotalea psychrophila (strain LSv54 / DSM 12343)

Class: Nucleoside biosynthesis

Sub-pathway: alpha-ribazole from 5,6-dimethylbenzimidazole
Step 1 of 2: Nicotinate-nucleotide--dimethylbenzimidazole phosphoribosyltransferase, gene cobT (DP1952), UniProt Q6ALU4, EC 2.4.2.21
  5,6-dimethylbenzimidazole + nicotinate beta-D-ribonucleotide = alpha-ribazole 5'-phosphate + nicotinate + H(+) [RHEA:11196]
  Evidence for the pathway: by sequence model
